Hydrogen Peroxide (part 15 of 23)
Homo sapiens, Comparative Toxicogenomics Database, MeSH D006861

- [Decitabine co-treated with Doxorubicin] affects the reaction [[Hydrogen Peroxide results in increased cellular response to hydrogen peroxide] which results in increased histone H3-K14 acetylation], in Kidney, Cell Line, Tumor (PMID 26519223)
- Doxorubicin affects the reaction [[Hydrogen Peroxide results in increased cellular response to hydrogen peroxide] which affects the expression of BIRC5 mRNA], in Kidney, Cell Line, Tumor (PMID 26519223)
- Doxorubicin affects the reaction [[Hydrogen Peroxide results in increased cellular response to hydrogen peroxide] which results in decreased expression of HDAC1 protein], in Kidney, Cell Line, Tumor (PMID 26519223)
- Doxorubicin affects the reaction [[Hydrogen Peroxide results in increased cellular response to hydrogen peroxide] which results in decreased expression of MSH2 protein], in Kidney, Cell Line, Tumor (PMID 26519223)
- Doxorubicin affects the reaction [[Hydrogen Peroxide results in increased cellular response to hydrogen peroxide] which results in increased expression of ABCB1 mRNA], in Kidney, Cell Line, Tumor (PMID 26519223)
- Doxorubicin affects the reaction [[Hydrogen Peroxide results in increased cellular response to hydrogen peroxide] which results in increased expression of ABCB1 protein], in Kidney, Cell Line, Tumor (PMID 26519223)
- Doxorubicin affects the reaction [[Hydrogen Peroxide results in increased cellular response to hydrogen peroxide] which results in increased histone H3-K9 acetylation], in Kidney, Cell Line, Tumor (PMID 26519223)
- Hydrogen Peroxide results in decreased cellular response to hydrogen peroxide, in Kidney Tubules, Epithelial Cells, Cell Line (PMID 27655674)
- [Hydrogen Peroxide results in decreased cellular response to hydrogen peroxide] which results in increased positive regulation of histone H3-K14 acetylation, in Kidney Tubules, Epithelial Cells, Cell Line (PMID 27655674)
- [Hydrogen Peroxide results in decreased cellular response to hydrogen peroxide] which results in increased positive regulation of histone H3-K27 acetylation, in Kidney Tubules, Epithelial Cells, Cell Line (PMID 27655674)
- Hydrogen Peroxide results in increased cellular response to hydrogen peroxide, in Kidney, Cell Line, Tumor (PMID 26519223)
- [Hydrogen Peroxide results in increased cellular response to hydrogen peroxide] affects the reaction [Doxorubicin results in decreased wound healing, spreading of cells], in Kidney, Cell Line, Tumor (PMID 26519223)
- [Hydrogen Peroxide results in increased cellular response to hydrogen peroxide] which affects the expression of BIRC5 mRNA, in Kidney, Cell Line, Tumor (PMID 26519223)
- [Hydrogen Peroxide results in increased cellular response to hydrogen peroxide] which affects the methylation of MSH2 promoter, in Kidney, Cell Line, Tumor (PMID 26519223)
- [Hydrogen Peroxide results in increased cellular response to hydrogen peroxide] which affects the reaction and affects wound healing, spreading of cells, in Kidney, Cell Line, Tumor (PMID 26519223)
- [Hydrogen Peroxide results in increased cellular response to hydrogen peroxide] which affects the susceptibility to Cisplatin, in Kidney, Cell Line, Tumor (PMID 26519223)
- [Hydrogen Peroxide results in increased cellular response to hydrogen peroxide] which affects the susceptibility to Doxorubicin, in Kidney, Cell Line, Tumor (PMID 26519223)
- [[Hydrogen Peroxide results in increased cellular response to hydrogen peroxide] which affects the susceptibility to Doxorubicin] which affects histone H3-K9 acetylation, in Kidney, Cell Line, Tumor (PMID 26519223)
- [[Hydrogen Peroxide results in increased cellular response to hydrogen peroxide] which affects the susceptibility to Doxorubicin] which affects the expression of ABCB1 mRNA, in Kidney, Cell Line, Tumor (PMID 26519223)
- [[Hydrogen Peroxide results in increased cellular response to hydrogen peroxide] which affects the susceptibility to Doxorubicin] which affects the expression of ABCB1 protein, in Kidney, Cell Line, Tumor (PMID 26519223)
- [[Hydrogen Peroxide results in increased cellular response to hydrogen peroxide] which affects the susceptibility to Doxorubicin] which affects the expression of ABCC2 mRNA, in Kidney, Cell Line, Tumor (PMID 26519223)
- [[Hydrogen Peroxide results in increased cellular response to hydrogen peroxide] which affects the susceptibility to Doxorubicin] which affects the expression of BIRC5 mRNA, in Kidney, Cell Line, Tumor (PMID 26519223)
- [[Hydrogen Peroxide results in increased cellular response to hydrogen peroxide] which affects the susceptibility to Doxorubicin] which affects the expression of BIRC5 protein, in Kidney, Cell Line, Tumor (PMID 26519223)
- [[Hydrogen Peroxide results in increased cellular response to hydrogen peroxide] which affects the susceptibility to Doxorubicin] which affects the expression of HDAC1 protein, in Kidney, Cell Line, Tumor (PMID 26519223)
- [[Hydrogen Peroxide results in increased cellular response to hydrogen peroxide] which affects the susceptibility to Doxorubicin] which affects the expression of MBD4 mRNA, in Kidney, Cell Line, Tumor (PMID 26519223)
- [[Hydrogen Peroxide results in increased cellular response to hydrogen peroxide] which affects the susceptibility to Doxorubicin] which affects the expression of MBD4 protein, in Kidney, Cell Line, Tumor (PMID 26519223)
- [[Hydrogen Peroxide results in increased cellular response to hydrogen peroxide] which affects the susceptibility to Doxorubicin] which affects the expression of MLH1 mRNA, in Kidney, Cell Line, Tumor (PMID 26519223)
- [[Hydrogen Peroxide results in increased cellular response to hydrogen peroxide] which affects the susceptibility to Doxorubicin] which affects the expression of MSH2 protein, in Kidney, Cell Line, Tumor (PMID 26519223)
- [Hydrogen Peroxide results in increased cellular response to hydrogen peroxide] which results in decreased expression of HDAC1 protein, in Kidney, Cell Line, Tumor (PMID 26519223)
- [Hydrogen Peroxide results in increased cellular response to hydrogen peroxide] which results in decreased expression of MSH2 mRNA, in Kidney, Cell Line, Tumor (PMID 26519223)
- [Hydrogen Peroxide results in increased cellular response to hydrogen peroxide] which results in decreased expression of MSH2 protein, in Kidney, Cell Line, Tumor (PMID 26519223)
- [Hydrogen Peroxide results in increased cellular response to hydrogen peroxide] which results in increased expression of ABCB1 mRNA, in Kidney, Cell Line, Tumor (PMID 26519223)
- [Hydrogen Peroxide results in increased cellular response to hydrogen peroxide] which results in increased expression of ABCB1 protein, in Kidney, Cell Line, Tumor (PMID 26519223)
- [Hydrogen Peroxide results in increased cellular response to hydrogen peroxide] which results in increased expression of ABCG2 mRNA, in Kidney, Cell Line, Tumor (PMID 26519223)
- [Hydrogen Peroxide results in increased cellular response to hydrogen peroxide] which results in increased histone H3-K14 acetylation, in Kidney, Cell Line, Tumor (PMID 26519223)
- [Hydrogen Peroxide results in increased cellular response to hydrogen peroxide] which results in increased histone H3-K9 acetylation, in Kidney, Cell Line, Tumor (PMID 26519223)
- [Hydrogen Peroxide affects cellular response to oxidative stress] which results in increased abundance of Nitric Oxide, in Skin, Fibroblasts, Cells, Cultured (PMID 35759867)
- [Hydrogen Peroxide affects cellular response to oxidative stress] which results in increased abundance of Reactive Oxygen Species, in Skin, Fibroblasts, Cells, Cultured (PMID 35759867)
- inotodiol inhibits the reaction [[Hydrogen Peroxide affects cellular response to oxidative stress] which results in increased abundance of Nitric Oxide], in Skin, Fibroblasts, Cells, Cultured (PMID 35759867)
- inotodiol inhibits the reaction [[Hydrogen Peroxide affects cellular response to oxidative stress] which results in increased abundance of Reactive Oxygen Species], in Skin, Fibroblasts, Cells, Cultured (PMID 35759867)
- Polyphenols inhibits the reaction [Hydrogen Peroxide affects cellular response to oxidative stress], in Hep G2 Cells (PMID 30316844)
- EUK-172 inhibits the reaction [Hydrogen Peroxide results in increased cellular response to reactive oxygen species], in Neuroepithelial Cells, Cell Line, Tumor (PMID 23041154)
- Hydrogen Peroxide results in increased cellular response to reactive oxygen species, in Neuroepithelial Cells, Cell Line, Tumor (PMID 23041154)
- Ascorbic Acid inhibits the reaction [Hydrogen Peroxide results in increased cellular senescence], in Dermis, Fibroblasts, Cell Line (PMID 36500241)
- er-xian decoction inhibits the reaction [Hydrogen Peroxide results in increased cellular senescence], in Granulosa Cells, Cell Line, Tumor (PMID 36567042)
- er-xian decoction inhibits the reaction [[Hydrogen Peroxide results in increased cellular senescence] which results in increased expression of GLB1 protein], in Granulosa Cells, Cell Line, Tumor (PMID 36567042)
- Estradiol inhibits the reaction [Hydrogen Peroxide results in increased cellular senescence], in Granulosa Cells, Cell Line, Tumor (PMID 36567042)
- Estradiol inhibits the reaction [[Hydrogen Peroxide results in increased cellular senescence] which results in increased expression of GLB1 protein], in Granulosa Cells, Cell Line, Tumor (PMID 36567042)
- Hydrogen Peroxide promotes the reaction [MAPT results in increased cellular senescence], in HEK293 Cells (PMID 28526263)
- Hydrogen Peroxide results in increased cellular senescence, in Fibroblasts, Cell Line (PMID 19471118, 25512378, 8824885)
- Hydrogen Peroxide results in increased cellular senescence, in Human Umbilical Vein Endothelial Cells (PMID 23859249, 26443543)
- Hydrogen Peroxide results in increased cellular senescence, in Adipose Tissue, Mesenchymal Stem Cells (PMID 27049278, 33491125)
- Hydrogen Peroxide results in increased cellular senescence, in Bone Marrow, Mesenchymal Stem Cells (PMID 33491125)
- Hydrogen Peroxide results in increased cellular senescence, in Granulosa Cells, Cell Line, Tumor (PMID 36567042)
- Hydrogen Peroxide results in increased cellular senescence, in Dermis, Fibroblasts, Cell Line (PMID 36500241)
- [Hydrogen Peroxide results in increased cellular senescence] which results in increased activity of GLB1 protein, in Dermis, Fibroblasts, Cell Line (PMID 36500241)
- [Hydrogen Peroxide results in increased cellular senescence] which results in increased expression of GLB1 protein, in Bone Marrow, Mesenchymal Stem Cells (PMID 33491125)
- [Hydrogen Peroxide results in increased cellular senescence] which results in increased expression of GLB1 protein, in Adipose Tissue, Mesenchymal Stem Cells (PMID 33491125)
- [Hydrogen Peroxide results in increased cellular senescence] which results in increased expression of GLB1 protein, in Granulosa Cells, Cell Line, Tumor (PMID 36567042)
- nuciferine inhibits the reaction [Hydrogen Peroxide results in increased cellular senescence], in Dermis, Fibroblasts, Cell Line (PMID 36500241)
- nuciferine inhibits the reaction [[Hydrogen Peroxide results in increased cellular senescence] which results in increased activity of GLB1 protein], in Dermis, Fibroblasts, Cell Line (PMID 36500241)
- PIM1 protein affects the reaction [Resveratrol inhibits the reaction [Hydrogen Peroxide results in increased cellular senescence]], in Adipose Tissue, Mesenchymal Stem Cells (PMID 27049278)
- pterostilbene inhibits the reaction [Hydrogen Peroxide results in increased cellular senescence], in Human Umbilical Vein Endothelial Cells (PMID 26443543)
- Resveratrol inhibits the reaction [Hydrogen Peroxide results in increased cellular senescence], in Fibroblasts, Cell Line (PMID 19471118)
- Resveratrol inhibits the reaction [Hydrogen Peroxide results in increased cellular senescence], in Human Umbilical Vein Endothelial Cells (PMID 23859249, 26443543)
- Resveratrol inhibits the reaction [Hydrogen Peroxide results in increased cellular senescence], in Adipose Tissue, Mesenchymal Stem Cells (PMID 27049278)
- SB 203580 inhibits the reaction [Hydrogen Peroxide results in increased cellular senescence], in Fibroblasts, Cell Line (PMID 25512378)
- 2-aminoethoxydiphenyl borate inhibits the reaction [Hydrogen Peroxide results in decreased cellular zinc ion homeostasis], in Neural Stem Cells, Cell Line, Tumor, Cytosol (PMID 30229906)
- 2-aminoethoxydiphenyl borate inhibits the reaction [[Hydrogen Peroxide results in decreased cellular zinc ion homeostasis] which results in increased abundance of Zinc], in Neural Stem Cells, Cell Line, Tumor, Cytosol (PMID 30229906)
- Calcium deficiency inhibits the reaction [Hydrogen Peroxide results in decreased cellular zinc ion homeostasis], in Neural Stem Cells, Cell Line, Tumor, Cytosol (PMID 30229906)
- Calcium deficiency inhibits the reaction [[Hydrogen Peroxide results in decreased cellular zinc ion homeostasis] which results in increased abundance of Zinc], in Neural Stem Cells, Cell Line, Tumor, Cytosol (PMID 30229906)
- Hydrogen Peroxide results in decreased cellular zinc ion homeostasis, in Neural Stem Cells, Cell Line, Tumor, Cytosol (PMID 30229906)
- [Hydrogen Peroxide results in decreased cellular zinc ion homeostasis] which results in increased abundance of Zinc, in Neural Stem Cells, Cell Line, Tumor, Cytosol (PMID 30229906)
- N,N,N',N'-tetrakis(2-pyridylmethyl)ethylenediamine inhibits the reaction [Hydrogen Peroxide results in decreased cellular zinc ion homeostasis], in Neural Stem Cells, Cell Line, Tumor, Cytosol (PMID 30229906)
- N,N,N',N'-tetrakis(2-pyridylmethyl)ethylenediamine inhibits the reaction [[Hydrogen Peroxide results in decreased cellular zinc ion homeostasis] which results in increased abundance of Zinc], in Neural Stem Cells, Cell Line, Tumor, Cytosol (PMID 30229906)
- N-(oxo-5,6-dihydrophenanthridin-2-yl)-N,N-dimethylacetamide hydrochloride inhibits the reaction [Hydrogen Peroxide results in decreased cellular zinc ion homeostasis], in Neural Stem Cells, Cell Line, Tumor, Cytosol (PMID 30229906)
- N-(oxo-5,6-dihydrophenanthridin-2-yl)-N,N-dimethylacetamide hydrochloride inhibits the reaction [[Hydrogen Peroxide results in decreased cellular zinc ion homeostasis] which results in increased abundance of Zinc], in Neural Stem Cells, Cell Line, Tumor, Cytosol (PMID 30229906)
- LDLR protein affects the reaction [Hydrogen Peroxide results in increased cholesterol biosynthetic process], in THP-1 Cells, Intracellular Space (PMID 29499335)
- [[MPO protein co-treated with Hydrogen Peroxide co-treated with Sodium Chloride] results in increased oxidation of APOA1 protein] which results in decreased cholesterol efflux, in RAW 264.7 Cells (PMID 33861588)
- ciliobrevin A inhibits the reaction [Hydrogen Peroxide results in increased cilium assembly], in HeLa Cells (PMID 33526986)
- Hydrogen Peroxide affects the reaction [TMSB4X protein affects cilium assembly], in HeLa Cells (PMID 33526986)
- Hydrogen Peroxide results in increased cilium assembly, in HeLa Cells (PMID 33526986)
- TMSB4X protein affects the reaction [Hydrogen Peroxide results in increased cilium assembly], in HeLa Cells (PMID 33526986)
- Hydrogen Peroxide results in decreased collagen biosynthetic process, in Lens, Crystalline, Cell Line (PMID 18341430)
- Quercetin inhibits the reaction [Hydrogen Peroxide results in decreased collagen biosynthetic process], in Lens, Crystalline, Cell Line (PMID 18341430)
- 2-(2-amino-3-methoxyphenyl)-4H-1-benzopyran-4-one inhibits the reaction [Hydrogen Peroxide results in increased cysteine-type endopeptidase activity], in Neurons, Cell Line, Tumor (PMID 34077701)
- formononetin inhibits the reaction [Hydrogen Peroxide results in increased cysteine-type endopeptidase activity], in Neurons, Cell Line, Tumor (PMID 34077701)
- Hydrogen Peroxide results in increased cysteine-type endopeptidase activity, in Neurons, Cell Line, Tumor (PMID 34077701)
- [pyrazolanthrone co-treated with 2-(2-amino-3-methoxyphenyl)-4H-1-benzopyran-4-one co-treated with SB 203580] inhibits the reaction [Hydrogen Peroxide results in increased cysteine-type endopeptidase activity], in Neurons, Cell Line, Tumor (PMID 34077701)
- pyrazolanthrone inhibits the reaction [Hydrogen Peroxide results in increased cysteine-type endopeptidase activity], in Neurons, Cell Line, Tumor (PMID 34077701)
- SB 203580 inhibits the reaction [Hydrogen Peroxide results in increased cysteine-type endopeptidase activity], in Neurons, Cell Line, Tumor (PMID 34077701)
- BMAL1 protein affects the reaction [Polyphenols inhibits the reaction [Hydrogen Peroxide results in decreased cytochrome-c oxidase activity]], in Hep G2 Cells, Mitochondria (PMID 30316844)
- Hydrogen Peroxide results in decreased cytochrome-c oxidase activity, in Hep G2 Cells, Mitochondria (PMID 30316844)
- Polyphenols inhibits the reaction [Hydrogen Peroxide results in decreased cytochrome-c oxidase activity], in Hep G2 Cells, Mitochondria (PMID 30316844)
- Acetylcysteine inhibits the reaction [Hydrogen Peroxide results in decreased cytokinesis], in HeLa Cells (PMID 28343997)
- Acetylcysteine inhibits the reaction [[Hydrogen Peroxide results in decreased cytokinesis] which affects organelle inheritance], in HeLa Cells (PMID 28343997)
- CAT protein affects the reaction [[Hydrogen Peroxide results in decreased cytokinesis] which affects organelle inheritance], in HeLa Cells (PMID 28343997)
- CAT protein inhibits the reaction [Hydrogen Peroxide results in decreased cytokinesis], in HeLa Cells (PMID 28343997)
- Hydrogen Peroxide results in decreased cytokinesis, in HeLa Cells (PMID 28343997)
- Hydrogen Peroxide results in decreased cytokinesis, in Bone and Bones, Cell Line, Tumor (PMID 28343997)
- Hydrogen Peroxide results in decreased cytokinesis, in Retinal Pigment Epithelium, Cell Line, Transformed (PMID 28343997)
- [Hydrogen Peroxide results in decreased cytokinesis] which affects organelle inheritance, in HeLa Cells (PMID 28343997)
- [Hydrogen Peroxide results in decreased cytokinesis] which affects organelle inheritance, in Bone and Bones, Cell Line, Tumor (PMID 28343997)
- [Hydrogen Peroxide results in decreased cytokinesis] which affects organelle inheritance, in Retinal Pigment Epithelium, Cell Line, Transformed (PMID 28343997)
- N-(oxo-5,6-dihydrophenanthridin-2-yl)-N,N-dimethylacetamide hydrochloride inhibits the reaction [[Hydrogen Peroxide results in decreased cytokinesis] which affects organelle inheritance], in HeLa Cells (PMID 28343997)
- 2-(1,3-benzodioxol-5-yl)-N-(5-methyl-4-(1-(2-methylbenzoyl)-2,3-dihydroindol-5-yl)-1,3-thiazol-2-yl)acetamide affects the reaction [BRD4 protein affects the reaction [[Hydrogen Peroxide results in increased detection of oxidative stress] which results in increased abundance of Reactive Oxygen Species]], in Trophoblasts, Cell Line, Transformed (PMID 33094643)
- 7-mono-O-(beta-hydroxyethyl)rutoside inhibits the reaction [Hydrogen Peroxide results in increased detection of oxidative stress], in Human Umbilical Vein Endothelial Cells (PMID 26163455)
- BRD4 protein affects the reaction [[Hydrogen Peroxide results in increased detection of oxidative stress] which results in increased abundance of Reactive Oxygen Species], in Trophoblasts, Cell Line, Transformed (PMID 33094643)
- BRD4 protein promotes the reaction [[Hydrogen Peroxide results in increased detection of oxidative stress] which results in increased abundance of Reactive Oxygen Species], in Trophoblasts, Cell Line, Transformed (PMID 33094643)
- er-xian decoction inhibits the reaction [[Hydrogen Peroxide results in increased detection of oxidative stress] which results in increased abundance of Malondialdehyde], in Granulosa Cells, Cell Line, Tumor (PMID 36567042)
- er-xian decoction inhibits the reaction [[Hydrogen Peroxide results in increased detection of oxidative stress] which results in increased abundance of Reactive Oxygen Species], in Granulosa Cells, Cell Line, Tumor, Intracellular Space (PMID 36567042)
- Estradiol inhibits the reaction [[Hydrogen Peroxide results in increased detection of oxidative stress] which results in increased abundance of Malondialdehyde], in Granulosa Cells, Cell Line, Tumor (PMID 36567042)
- Estradiol inhibits the reaction [[Hydrogen Peroxide results in increased detection of oxidative stress] which results in increased abundance of Reactive Oxygen Species], in Granulosa Cells, Cell Line, Tumor, Intracellular Space (PMID 36567042)
- Hydrogen Peroxide results in increased detection of oxidative stress, in Human Umbilical Vein Endothelial Cells (PMID 26163455)
- Hydrogen Peroxide results in increased detection of oxidative stress, in Adipose Tissue, Mesenchymal Stem Cells (PMID 26482937)
- Hydrogen Peroxide results in increased detection of oxidative stress, in Hep G2 Cells (PMID 29185360, 36880193)
- Hydrogen Peroxide results in increased detection of oxidative stress, in Lung, Cell Line, Tumor (PMID 29185360)
- Hydrogen Peroxide results in increased detection of oxidative stress, in Stomach, Epithelial Cells, Cell Line (PMID 37121742)
- Hydrogen Peroxide results in increased detection of oxidative stress, in Granulosa Cells, Cell Line, Tumor (PMID 36567042)
- Hydrogen Peroxide results in increased detection of oxidative stress, in Trophoblasts, Cell Line (PMID 38574953)
- Hydrogen Peroxide results in increased detection of oxidative stress, in Trophoblasts, Cell Line, Transformed (PMID 33094643)
- [Hydrogen Peroxide results in increased detection of oxidative stress] which results in decreased abundance of Glutathione, in Stomach, Epithelial Cells, Cell Line (PMID 37121742)
- [Hydrogen Peroxide results in increased detection of oxidative stress] which results in increased abundance of Malondialdehyde, in Stomach, Epithelial Cells, Cell Line (PMID 37121742)
- [Hydrogen Peroxide results in increased detection of oxidative stress] which results in increased abundance of Malondialdehyde, in Granulosa Cells, Cell Line, Tumor (PMID 36567042)
- [Hydrogen Peroxide results in increased detection of oxidative stress] which results in increased abundance of Malondialdehyde, in Trophoblasts, Cell Line (PMID 38574953)
- [Hydrogen Peroxide results in increased detection of oxidative stress] which results in increased abundance of Nitrites, in Trophoblasts, Cell Line (PMID 38574953)
- [Hydrogen Peroxide results in increased detection of oxidative stress] which results in increased abundance of Reactive Oxygen Species, in Stomach, Epithelial Cells, Cell Line (PMID 37121742)
- [Hydrogen Peroxide results in increased detection of oxidative stress] which results in increased abundance of Reactive Oxygen Species, in Granulosa Cells, Cell Line, Tumor, Intracellular Space (PMID 36567042)
- [Hydrogen Peroxide results in increased detection of oxidative stress] which results in increased abundance of Reactive Oxygen Species, in Trophoblasts, Cell Line, Transformed (PMID 33094643)
- [Hydrogen Peroxide results in increased detection of oxidative stress] which results in increased lactate dehydrogenase activity, in Trophoblasts, Cell Line, Extracellular Fluid (PMID 38574953)
- [Hydrogen Peroxide results in increased detection of oxidative stress] which results in increased protein oxidation, in Trophoblasts, Cell Line (PMID 38574953)
- (+)-JQ1 compound inhibits the reaction [[Hydrogen Peroxide results in increased detection of oxidative stress] which results in increased abundance of Reactive Oxygen Species], in Trophoblasts, Cell Line, Transformed (PMID 33094643)
- KEAP1 protein affects the reaction [BRD4 protein affects the reaction [[Hydrogen Peroxide results in increased detection of oxidative stress] which results in increased abundance of Reactive Oxygen Species]], in Trophoblasts, Cell Line, Transformed (PMID 33094643)
- [Metformin co-treated with Hydrogen Peroxide] results in increased detection of oxidative stress, in Hep G2 Cells (PMID 29185360)
- [Metformin co-treated with Hydrogen Peroxide] results in increased detection of oxidative stress, in Lung, Cell Line, Tumor (PMID 29185360)
- [[Microplastics results in increased abundance of Polystyrenes] which results in increased detection of oxidative stress] which results in increased abundance of Hydrogen Peroxide, in A549 Cells, Intracellular Space (PMID 38799687)
- naringin inhibits the reaction [Hydrogen Peroxide results in increased detection of oxidative stress], in Adipose Tissue, Mesenchymal Stem Cells (PMID 26482937)
- taxifolin inhibits the reaction [[Hydrogen Peroxide results in increased detection of oxidative stress] which results in increased abundance of Malondialdehyde], in Trophoblasts, Cell Line (PMID 38574953)
- taxifolin inhibits the reaction [[Hydrogen Peroxide results in increased detection of oxidative stress] which results in increased abundance of Nitrites], in Trophoblasts, Cell Line (PMID 38574953)
- taxifolin inhibits the reaction [[Hydrogen Peroxide results in increased detection of oxidative stress] which results in increased lactate dehydrogenase activity], in Trophoblasts, Cell Line, Extracellular Fluid (PMID 38574953)
- taxifolin inhibits the reaction [[Hydrogen Peroxide results in increased detection of oxidative stress] which results in increased protein oxidation], in Trophoblasts, Cell Line (PMID 38574953)
- [Vitamin K 3 results in increased detection of oxidative stress] which results in increased abundance of Hydrogen Peroxide, in Caco-2 Cells (PMID 36028061)
- [Vitamin K 3 results in increased detection of oxidative stress] which results in increased abundance of Hydrogen Peroxide, in Hep G2 Cells (PMID 36028061)
- Hydrogen Peroxide results in decreased detoxification of arsenic-containing substance, in Hep G2 Cells (PMID 27721063)
- [Hydrogen Peroxide results in decreased detoxification of arsenic-containing substance] which results in decreased methylation of Arsenicals, in Hep G2 Cells (PMID 27721063)
- Hydrogen Peroxide results in increased D-glutamyltransferase activity, in Blood Platelets (PMID 30461186)
- [Enzymes and Coenzymes results in increased susceptibility to Hydrogen Peroxide] which results in increased DNA catabolic process, in Lymphoid Progenitor Cells, Cell Line, Tumor (PMID 34196753)
- Hydrogen Peroxide results in increased DNA catabolic process, in Lymphoid Progenitor Cells, Cell Line, Tumor (PMID 34196753)
- [Hydrogen Peroxide results in increased DNA catabolic process] which results in increased oxidation of Pyrimidines, in Lymphoid Progenitor Cells, Cell Line, Tumor (PMID 34196753)
- [Hydrogen Peroxide results in increased susceptibility to Cisplatin] which results in increased DNA catabolic process, in Lymphoid Progenitor Cells, Cell Line, Tumor (PMID 34196753)
- [Hydrogen Peroxide results in increased susceptibility to Mitomycin] which results in increased DNA catabolic process, in Lymphoid Progenitor Cells, Cell Line, Tumor (PMID 34196753)
- [OGG1 protein results in increased susceptibility to Hydrogen Peroxide] which results in increased DNA catabolic process, in Lymphoid Progenitor Cells, Cell Line, Tumor (PMID 34196753)
- CAT protein inhibits the reaction [Hydrogen Peroxide results in increased DNA catabolic process, endonucleolytic], in U937 Cells (PMID 28703385)
- Hydrogen Peroxide results in increased DNA catabolic process, endonucleolytic, in U937 Cells (PMID 28703385)
- Hydrogen Peroxide results in increased DNA catabolic process, endonucleolytic, in HeLa Cells (PMID 35778544)
- Hydrogen Peroxide results in increased DNA catabolic process, endonucleolytic, in HCT116 Cells (PMID 32312157, 36932276)
- Hydrogen Peroxide results in increased DNA catabolic process, endonucleolytic, in MCF-7 Cells (PMID 36932276)
- Hydrogen Peroxide results in increased DNA catabolic process, endonucleolytic, in Hep G2 Cells (PMID 36932276)
- Hydrogen Peroxide results in increased DNA catabolic process, endonucleolytic, in Prostate, Cell Line, Tumor (PMID 36932276)
- Hydrogen Peroxide results in increased DNA catabolic process, endonucleolytic, in Lymphocytes, Cell Line (PMID 36932276)
- Hydrogen Peroxide results in increased DNA catabolic process, endonucleolytic, in Leukocytes, Mononuclear (PMID 36932276)
- PARP1 protein affects the reaction [XRCC1 protein affects the reaction [Hydrogen Peroxide results in increased DNA catabolic process, endonucleolytic]], in HeLa Cells (PMID 35778544)
- XRCC1 protein affects the reaction [Hydrogen Peroxide results in increased DNA catabolic process, endonucleolytic], in HeLa Cells (PMID 35778544)
- Hydrogen Peroxide results in increased DNA demethylation, in Stomach, Epithelial Cells, Cell Line (PMID 37121742)
- Hydrogen Peroxide results in increased DNA-directed DNA polymerase activity, in Hep G2 Cells (PMID 29185360)
- [Metformin co-treated with Hydrogen Peroxide] results in increased DNA-directed DNA polymerase activity, in Hep G2 Cells (PMID 29185360)
